assimilatory sulfate reduction I (MetaCyc pathway; reactions matched in BKMS-react)

1. hydrogen sulfide + 3 NADP+ + 3 H2O = sulfite + 3 NADPH + 3 H+
   enzyme: assimilatory sulfite reductase (NADPH) (EC 1.8.1.2) [Saccharomyces cerevisiae S288C MET10, MET5; Escherichia coli K-12 cysI, cysJ; Bacillus subtilis subsp. subtilis str. 168 cysI, cysJ]
   note: natural substrates
   ids: KEGG R00858; MetaCyc SULFITE-REDUCT-RXN; BRENDA BR36931
2. adenosine 3',5'-bisphosphate + sulfite + thioredoxin disulfide = 3'-phosphoadenylyl sulfate + thioredoxin
   enzyme: phosphoadenylyl-sulfate reductase (thioredoxin) (EC 1.8.4.8) [Saccharomyces cerevisiae S288C MET16; Escherichia coli K-12 cysH]
   note: natural substrates, generic
   ids: KEGG R02021; MetaCyc 1.8.4.8-RXN; BRENDA BR15888
Gene names in square brackets are Swiss-Prot proteins with that EC number.